Action of PARP inhibitors (Olaparib, Rucaparib, and Niraparib) in treating castration-resistant prostate cancer (CRPC)
Synergistic Strategies for Castration-Resistant Prostate Cancer: Targeting AR-V7, Exploring Natural Compounds, and Optimizing FDA-Approved Therapies. Muntajin Rahman, et al. Cancers (Basel). 2024 Aug;16(16). PMC11352813, F6

Mechanism of action of PARP inhibitors (Olaparib, Rucaparib, and Niraparib) in treating castration-resistant prostate cancer (CRPC). PARP inhibitors such as Olaparib, Rucaparib, and Niraparib block the PARP enzyme, which is crucial for repairing single-strand DNA breaks. Inhibition of PARP leads to the persistence of single-strand breaks, which during DNA replication, result in double-strand breaks. Cells with BRCA1 or BRCA2 mutations exhibit homologous recombination deficiency (HRD). These cells are unable to efficiently repair double-strand breaks through the homologous recombination pathway. The accumulation of unrepaired double-strand breaks in HRD cells triggers cell death, effectively targeting cancer cells harboring BRCA mutations. This targeted approach exploits the inherent weaknesses in the DNA repair mechanisms of CRPC cells, providing a potent and specific strategy to combat this challenging form of cancer
